Organism: Colwellia psychrerythraea (strain 34H / ATCC BAA-681) (Vibrio psychroerythus)

Sub-pathway: UDP from UMP (UMPK route)
Step 1 of 1: Uridylate kinase, gene pyrH (CPS_1555), UniProt Q485G8, EC 2.7.4.22
  UMP + ATP = UDP + ADP [RHEA:24400]
  Regulation: Allosterically activated by GTP. Inhibited by UTP.
  Location: Cytoplasm
  Function: Catalyzes the reversible phosphorylation of UMP to UDP.
  Evidence for the pathway: by sequence model

Sub-pathway: CTP from UDP
Step 2 of 2: CTP synthase, gene pyrG (CPS_4108), UniProt Q47WQ9, EC 6.3.4.2
  UTP + L-glutamine + ATP + H2O = CTP + L-glutamate + ADP + phosphate + 2 H(+) [RHEA:26426]
  L-glutamine + H2O = L-glutamate + NH4(+) [RHEA:15889]
  UTP + NH4(+) + ATP = CTP + ADP + phosphate + 2 H(+) [RHEA:16597]
  Regulation: Allosterically activated by GTP, when glutamine is the substrate; GTP has no effect on the reaction when ammonia is the substrate. The allosteric effector GTP functions by stabilizing the protein conformation that binds the tetrahedral intermediate(s) formed during glutamine hydrolysis. Inhibited by the product CTP, via allosteric rather than competitive inhibition.
  Evidence for the pathway: by sequence model

Pathway: CTP biosynthesis via de novo pathway (pyrimidine metabolism) in Colwellia psychrerythraea (strain 34H / ATCC BAA-681) (Vibrio psychroerythus).
